2-amino-3-carboxymuconate semialdehyde degradation to glutaryl-CoA (MetaCyc pathway; reactions matched in BKMS-react)

1. 2-amino-3-(3-oxoprop-1-en-1-yl)but-2-enedioate = 2-aminomuconate semialdehyde + CO2
   enzyme: aminocarboxymuconate-semialdehyde decarboxylase (EC 4.1.1.45) [Homo sapiens ACMSD; Mus musculus Acmsd]
   note: natural substrates
   ids: KEGG R04323; MetaCyc AMINO-CARBOXYMUCONATE-SEMIALDEHYDE-RXN; BRENDA BR304
2. 2-aminomuconate 6-semialdehyde + NAD+ + H2O = 2-aminomuconate + NADH + H+
   enzyme: aminomuconate-semialdehyde dehydrogenase (EC 1.2.1.32) [Homo sapiens ALDH8A1; Mus musculus Aldh8a1]
   note: natural substrates
   ids: KEGG R03889; MetaCyc 1.2.1.32-RXN; BRENDA BR36778
3. 2-oxoadipate + CoA + NAD+ = glutaryl-CoA + CO2 + NADH
   enzyme: dihydrolipoyllysine-residue succinyltransferase (EC 2.3.1.61) [Homo sapiens DLST; Mus musculus Dlst; Saccharomyces cerevisiae S288C KGD2; Escherichia coli K-12 sucB; Arabidopsis thaliana At5g55070, At4g26910; Bacillus subtilis subsp. subtilis str. 168 odhB]; 2-oxoglutarate dehydrogenase system (EC 1.2.1.105); oxoglutarate dehydrogenase (succinyl-transferring) (EC 1.2.4.2) [Homo sapiens OGDH, OGDHL; Mus musculus Ogdh; Saccharomyces cerevisiae S288C KGD1; Escherichia coli K-12 sucA; Bacillus subtilis subsp. subtilis str. 168 odhA]; dihydrolipoyl dehydrogenase (EC 1.8.1.4) [Homo sapiens DLD; Mus musculus Dld; Saccharomyces cerevisiae S288C LPD1; Escherichia coli K-12 lpdA; Arabidopsis thaliana LPD1, LPD2; Bacillus subtilis subsp. subtilis str. 168 pdhD, bfmBC, acoL]
   note: 2-oxoglutarate dehydrogenase complex (see R08549)   multi-step reaction (see R01940+R02571+R07618); natural substrates, multi-step reaction
   ids: KEGG R01933; MetaCyc 2-KETO-ADIPATE-DEHYDROG-RXN; SABIO-RK 1987; BRENDA BS457571
4. 2-oxoadipate + NAD+ = (3E)-2-oxohex-3-enedioate + NADH + H+
   enzyme:  (EC 1.1.1)
   note: natural substrates
   ids: MetaCyc 2-AMINOMUCONATE-REDUCTASE-RXN
5. 2-aminomuconate + H2O = (3E)-2-oxohex-3-enedioate + NH3
   enzyme: 2-aminomuconate deaminase (EC 3.5.99.5)
   note: natural substrates
   ids: MetaCyc 3.5.99.5-RXN; BRENDA BR19267
Gene names in square brackets are Swiss-Prot proteins with that EC number.